Pathway: UDP-N-acetyl-alpha-D-glucosamine biosynthesis
Organism: Legionella pneumophila subsp. pneumophila (strain Philadelphia 1 / ATCC 33152 / DSM 7513)

Class: Nucleotide-sugar biosynthesis

Sub-pathway: N-acetyl-alpha-D-glucosamine 1-phosphate from alpha-D-glucosamine 6-phosphate (route II)
Step 2 of 2: Bifunctional protein GlmU, gene glmU (lpg2875), UniProt Q5ZRK6, EC 2.7.7.23, 2.3.1.157
  alpha-D-glucosamine 1-phosphate + acetyl-CoA = N-acetyl-alpha-D-glucosamine 1-phosphate + CoA + H(+) [RHEA:13725]
  N-acetyl-alpha-D-glucosamine 1-phosphate + UTP + H(+) = UDP-N-acetyl-alpha-D-glucosamine + diphosphate [RHEA:13509]
  Cofactors: Mg(2+)
  Location: Cytoplasm
  Function: Catalyzes the last two sequential reactions in the de novo biosynthetic pathway for UDP-N-acetylglucosamine (UDP-GlcNAc). The C-terminal domain catalyzes the transfer of acetyl group from acetyl coenzyme A to glucosamine-1-phosphate (GlcN-1-P) to produce N-acetylglucosamine-1-phosphate (GlcNAc-1-P), which is converted into UDP-GlcNAc by the transfer of uridine 5-monophosphate (from uridine 5-triphosphate), a reaction catalyzed by the N-terminal domain.
  Evidence for the pathway: by sequence model

Sub-pathway: UDP-N-acetyl-alpha-D-glucosamine from N-acetyl-alpha-D-glucosamine 1-phosphate
Step 1 of 1: Bifunctional protein GlmU, gene glmU (lpg2875), UniProt Q5ZRK6, EC 2.7.7.23, 2.3.1.157
  alpha-D-glucosamine 1-phosphate + acetyl-CoA = N-acetyl-alpha-D-glucosamine 1-phosphate + CoA + H(+) [RHEA:13725]
  N-acetyl-alpha-D-glucosamine 1-phosphate + UTP + H(+) = UDP-N-acetyl-alpha-D-glucosamine + diphosphate [RHEA:13509]
  Cofactors: Mg(2+)
  Location: Cytoplasm
  Evidence for the pathway: by sequence model
